CACNB3: pathway-derived functional interactions
Reactome functional interaction network. Organism: Homo sapiens.

CACNB3 is functionally linked, without direction, to [same complex, shared input] NCAM1.
CACNB3 is functionally linked, without direction, to [same complex] CACNA1B, CACNA1H, CACNA2D1, CACNG2, CACNG7, HSPG2.